GMP biosynthesis in Mycobacterium bovis (strain BCG / Tokyo 172 / ATCC 35737 / TMC 1019)

Class: Purine metabolism

Sub-pathway: GMP from XMP (L-Gln route)
Step 1 of 1: GMP synthase [glutamine-hydrolyzing], gene guaA (JTY_3466), UniProt C1AHL0, EC 6.3.5.2
  XMP + L-glutamine + ATP + H2O = GMP + L-glutamate + AMP + diphosphate + 2 H(+) [RHEA:11680]
  Evidence for the pathway: by sequence model
